L-ascorbate biosynthesis via UDP-alpha-D-glucuronate pathway in Mus musculus (Mouse)

Class: Cofactor biosynthesis

Sub-pathway: L-ascorbate from UDP-alpha-D-glucuronate
Step 3 of 4: Regucalcin, gene Rgn, UniProt Q64374, EC 3.1.1.17
  D-glucono-1,5-lactone + H2O = D-gluconate + H(+) [RHEA:10440] PMID:23349732
  Cofactors: Zn(2+), Mn(2+), Ca(2+), Mg(2+)
  Location: Cytoplasm
  Function: Gluconolactonase with low activity towards other sugar lactones, including gulonolactone and galactonolactone. Catalyzes a key step in ascorbic acid (vitamin C) biosynthesis. Can also hydrolyze diisopropyl phosphorofluoridate and phenylacetate (in vitro). Calcium-binding protein. Modulates Ca(2+) signaling, and Ca(2+)-dependent cellular processes and enzyme activities (By similarity).
  Evidence for the pathway: experimental (PMID:16585534, PMID:23349732)
Step 4 of 4: L-gulonolactone oxidase, gene Gulo, UniProt P58710, EC 1.1.3.8
  L-gulono-1,4-lactone + O2 = L-ascorbate + H2O2 + H(+) [RHEA:32363] PMID:14962674
  Cofactors: FAD
  Location: Microsome membrane; Single-pass membrane protein. Endoplasmic reticulum membrane; Single-pass membrane protein
